Recon3D flux-consistent model: Transport, extracellular (part 1 of 20)
Organism: Homo sapiens
2652 reactions and 291 genes.

- 24R,25-Dihyoxyvitamin D2 [cytosol] → 24R,25-Dihyoxyvitamin D2 [extracellular space]. 24, 25-Dihydroxyvitamin D2 Transport from Cytoplasm, no gene assigned.
- (24R)-24,25-Dihydroxycalciol [cytosol] → (24R)-24,25-Dihydroxycalciol [extracellular space]. 24, 25-Dihydroxyvitamin D3 Transport from Cytoplasm, no gene assigned.
- 2-Hydroxy-4-Nitrophenolate [extracellular space] ⇌ 2-Hydroxy-4-Nitrophenolate [cytosol]. Transport of Xenobiotic, no gene assigned. unknown mechanism, related cyp P450 metabolism reactions NJ. Steriods transported by free diffusion
- 25-Hydroxyvitamin D2 [cytosol] → 25-Hydroxyvitamin D2 [extracellular space]. 25-Hydroxyvitamin D2 Transport from Cytoplasm, no gene assigned. is found in blood --> subsequently has to be transported but how? based on Vitamins, G.F.M. Ball,2004, Blackwell publishing, 1st ed (book) pg.193 IT
- Calcidiol [cytosol] → Calcidiol [extracellular space]. 25-Hydroxyvitamin D3 Transport from Cytoplasm, no gene assigned. PMID 12045394. is found in blood --> subsequently has to be transported but how? based on Vitamins, G.F.M. Ball,2004, Blackwell publishing, 1st ed (book) pg.193 IT. Biochemical
- 2-Methylcitrate [cytosol] ⇌ 2-Methylcitrate [extracellular space]. 2-Methylcitrate Transport via Diffusion, no gene assigned. PMID 426765.
- 3,4-Dihydroxyphenylethyleneglycol [cytosol] ⇌ 3,4-Dihydroxyphenylethyleneglycol [extracellular space]. 3, 4-Dihydroxyphenylethyleneglycol Transport (Diffusion), no gene assigned. PMID 7473774.
- L-Dopa [extracellular space] ⇌ L-Dopa [cytosol]. 3, 4-Dihydroxy-L-Phenylalanine Transport, encoded by SLC16A10. PMID 11827462.
- 3-Methylimidazoleacetic Acid [cytosol] ⇌ 3-Methylimidazoleacetic Acid [extracellular space]. 3Mlda Extracellular Transport via Diffusion, no gene assigned. PMID 11411609.
- 4-Hydroxy Debrisoquine [extracellular space] ⇌ 4-Hydroxy Debrisoquine [cytosol]. Transport of Xenobiotic, no gene assigned. unknown mechanism, related cyp P450 metabolism reactions NJ
- 4-Methylpentanal [cytosol] ⇌ 4-Methylpentanal [extracellular space]. 4-Methylpentanal Transport, no gene assigned. PMID 8428987.
- 4-Hydroxy Tolbutamide [extracellular space] ⇌ 4-Hydroxy Tolbutamide [cytosol]. Transport of Xenobiotic, no gene assigned. unknown mechanism, related cyp P450 metabolism reactions NJ
- 4-Nitrophenyl Sulfate [extracellular space] ⇌ 4-Nitrophenyl Sulfate [cytosol]. Transport of Xenobiotic, no gene assigned. PMID 9344226. unknown mechanism, related cyp P450 metabolism reactions NJ. Biochemical, Rat
- 4-Nitrophenolate [extracellular space] ⇌ 4-Nitrophenolate [cytosol]. Transport of Xenobiotic, no gene assigned. PMID 8385949, 9219629. unknown mechanism, related cyp P450 metabolism reactions NJ. Physiological, Rat
- H2O [cytosol] + ATP [cytosol] + 4-Pyridoxate [cytosol] → H+ [cytosol] + ADP [cytosol] + Orthophosphate [cytosol] + 4-Pyridoxate [extracellular space]. 4-Pyridoxal Secretion, no gene assigned. PMID 6380540. IT Reaction correct??? (active transport)
- H2O [cytosol] + ATP [cytosol] + 5Alpha-Dihydrotestosterone Glucuronide [cytosol] → H+ [cytosol] + ADP [cytosol] + Orthophosphate [cytosol] + 5Alpha-Dihydrotestosterone Glucuronide [extracellular space]. Glucuronidated Compound Transport, encoded by ABCC1. presumed MDR transporter NJ. Physiological
- 5Alpha-Dihydrotestosterone Sulfate [cytosol] ⇌ 5Alpha-Dihydrotestosterone Sulfate [extracellular space]. Sulfonated Testosterone Transport, no gene assigned. unknown mechanism - presumed excretion of sulfonated testosterone NJ
- 17Beta-Hydroxy-5Alpha-Androstan-3-One [extracellular space] ⇌ 17Beta-Hydroxy-5Alpha-Androstan-3-One [cytosol]. 5 Alpha Dihydrotesterone Transport, no gene assigned. PMID 12770731. specific mechanism not known, proton dependence for trans-mit transport has been suggested, however directionality and stoichiometry has not yet been elucidated. see PMID: 12770731 and others NJ
- H2O [cytosol] + 5-Formyltetrahydrofolate [extracellular space] ⇌ H2O [extracellular space] + 5-Formyltetrahydrofolate [cytosol]. 5-Formyltetrahydrofolate Transport via Anion Exchange, encoded by SLC19A1 or SLC19A1. PMID 11375437, 14770311.
- 5-Hydroxy Omeprazole [extracellular space] ⇌ 5-Hydroxy Omeprazole [cytosol]. Transport of Xenobiotic, no gene assigned. unknown mechanism, related cyp P450 metabolism reactions NJ
- H2O [cytosol] + ATP [cytosol] + 5-Hydroxy-L-Tryptophan [cytosol] → H+ [cytosol] + ADP [cytosol] + Orthophosphate [cytosol] + 5-Hydroxy-L-Tryptophan [extracellular space]. 5-Hydroxy-L-Tryptophan Secretion via Secretory Vesicle (ATP Driven) (EC 1.13.11.52), encoded by SLC18A1 or SLC18A2. PMID 12827358, 15383652. SAB This reaction represents the ATP driven secretion of 5htrp from the cell.  It leaves out the vesicle because that is not a compartment.  ATP:H ratio is assumed as 1:3 for vacuolar ATPase and substrate:h ratio is 1:2.  This gives a 3:2 ratio for substrate:ATP
- 5-Methyltetrahydrofolate [extracellular space] ⇌ 5-Methyltetrahydrofolate [cytosol]. 5-Methyltetrahydrofolate Transport via Receptor Binding And Protolysis, encoded by FOLR1 or FOLR1 or FOLR1 or FOLR1 or FOLR3 or FOLR1 or FOLR1. PMID 15094208.
- H2O [cytosol] + 5-Methyltetrahydrofolate [extracellular space] ⇌ H2O [extracellular space] + 5-Methyltetrahydrofolate [cytosol]. 5-Methyltetrahydrofolate Transport via Anion Exchange, encoded by SLC19A1 or SLC19A1. PMID 11375437, 14770311.
- 5-Methyltetrahydrofolate [extracellular space] + Hydroxide Ion [cytosol] ⇌ 5-Methyltetrahydrofolate [cytosol] + Hydroxide Ion [extracellular space]. 5-Methyltetrahydrofolate Transport via Anion Antiport, no gene assigned.
- Folate [extracellular space] + Hydroxide Ion [cytosol] ⇌ Folate [cytosol] + Hydroxide Ion [extracellular space]. Folate Transport via Anion Antiport, no gene assigned.
- H2O [cytosol] + Folate [extracellular space] ⇌ H2O [extracellular space] + Folate [cytosol]. Folate Transport via Anion Antiport, encoded by SLC19A1 or SLC19A1. PMID 11375437, 14770311.
- H2O [cytosol] + ATP [cytosol] + Folate [cytosol] → H+ [cytosol] + ADP [cytosol] + Orthophosphate [cytosol] + Folate [extracellular space]. Folate Transport by ABCa11, encoded by ABCC11 or ABCC1 or ABCC2 or ABCB4 or ABCC4 or ABCC5 or ABCG2.
- H+ [extracellular space] + Folate [extracellular space] → H+ [cytosol] + Folate [cytosol]. Transport of Folate, encoded by SLC46A1. PMID 19762432. carrier protein mediated. H+ symport. Mutations in this gene is associated with hereditary folate mal-absorption syndrome (IEM) (PMID: 19762432) .
- 2-Oxoglutarate [cytosol] + Sodium [extracellular space] + Folate [extracellular space] ⇌ Sodium [cytosol] + 2-Oxoglutarate [extracellular space] + Folate [cytosol]. Folate Transport by Oat1, encoded by SLC22A6.
- 3 Sodium [extracellular space] + 2-Oxoglutarate [extracellular space] ⇌ 2-Oxoglutarate [cytosol] + 3 Sodium [cytosol]. Akg Transport via Sodium Symport, encoded by SLC13A3 or SLC13A3. PMID 10099705, 10794676.
- 2-Oxoglutarate [cytosol] + Pyruvate [extracellular space] ⇌ Pyruvate [cytosol] + 2-Oxoglutarate [extracellular space]. Major Facilitator (Mfs) Tcdb:2.A.1.13.1, encoded by SLC16A1. PMID 12739169.
- Sodium [extracellular space] + 2-Oxoglutarate [extracellular space] → 2-Oxoglutarate [cytosol] + Sodium [cytosol]. Tcdb:2.A.29.2.4 Tcdb:2.A.29.16.1, encoded by SLC25A19 or SLC25A21. PMID 11287335, 11327718.
- Acetate [cytosol] + 2-Oxoglutarate [extracellular space] ⇌ 2-Oxoglutarate [cytosol] + Acetate [extracellular space]. Major Facilitator (Mfs) Tcdb:2.A.1.13.1, encoded by SLC16A1. PMID 12739169.
- H+ [extracellular space] + Acetate [extracellular space] ⇌ H+ [cytosol] + Acetate [cytosol]. Acetate Reversible Transport via Proton Symport, no gene assigned. PMID 9651205.
- Acetoacetate [cytosol] + Acetate [extracellular space] ⇌ Acetate [cytosol] + Acetoacetate [extracellular space]. Major Facilitator (Mfs) Tcdb:2.A.1.13.1, encoded by SLC16A1. PMID 12739169.
- 2-Hydroxybutyrate [cytosol] + Acetate [extracellular space] ⇌ 2-Hydroxybutyrate [extracellular space] + Acetate [cytosol]. Major Facilitator (Mfs) Tcdb:2.A.1.13.1, encoded by SLC16A1. PMID 12739169.
- H+ [extracellular space] + 2-Hydroxybutyrate [extracellular space] ⇌ H+ [cytosol] + 2-Hydroxybutyrate [cytosol]. 2-Hydroxybutyrate Symport with Proton, encoded by SLC16A3 or SLC16A7 or SLC16A1. PMID 10510291, 11101640, 12739169, 7835905, 8476015, 9425115, 9508842, 9649795, 9786900, 9824713.
- 2-Hydroxybutyrate [extracellular space] + Acetoacetate [cytosol] ⇌ 2-Hydroxybutyrate [cytosol] + Acetoacetate [extracellular space]. Major Facilitator (Mfs) Tcdb:2.A.1.13.1, encoded by SLC16A1. PMID 12739169.
- 2-Hydroxybutyrate [cytosol] + Pyruvate [extracellular space] ⇌ Pyruvate [cytosol] + 2-Hydroxybutyrate [extracellular space]. Major Facilitator (Mfs) Tcdb:2.A.1.13.1, encoded by SLC16A1. PMID 12739169.
- 2-Hydroxybutyrate [cytosol] + Formate [extracellular space] ⇌ 2-Hydroxybutyrate [extracellular space] + Formate [cytosol]. Major Facilitator (Mfs) Tcdb:2.A.1.13.1, encoded by SLC16A1. PMID 12739169.
- 2-Hydroxybutyrate [cytosol] + Propionate [extracellular space] ⇌ 2-Hydroxybutyrate [extracellular space] + Propionate [cytosol]. Major Facilitator (Mfs) Tcdb:2.A.1.13.1, encoded by SLC16A1. PMID 12739169.
- 2-Hydroxybutyrate [cytosol] + (S)-Lactate [extracellular space] ⇌ 2-Hydroxybutyrate [extracellular space] + (S)-Lactate [cytosol]. Major Facilitator (Mfs) Tcdb:2.A.1.13.1, encoded by SLC16A1. PMID 12739169.
- 2-Hydroxybutyrate [cytosol] + Butyrate [extracellular space] ⇌ 2-Hydroxybutyrate [extracellular space] + Butyrate [cytosol]. Major Facilitator (Mfs) Tcdb:2.A.1.13.1, encoded by SLC16A1. PMID 12739169.
- 2-Hydroxybutyrate [cytosol] + All-Trans-Retinoate [extracellular space] ⇌ 2-Hydroxybutyrate [extracellular space] + All-Trans-Retinoate [cytosol]. Major Facilitator (Mfs) Tcdb:2.A.1.13.1, encoded by SLC16A1. PMID 12739169.
- 2-Hydroxybutyrate [cytosol] + 2-Oxoglutarate [extracellular space] ⇌ 2-Oxoglutarate [cytosol] + 2-Hydroxybutyrate [extracellular space]. Major Facilitator (Mfs) Tcdb:2.A.1.13.1, encoded by SLC16A1. PMID 12739169.
- 2-Hydroxybutyrate [cytosol] + (R)-3-Hydroxybutyrate [extracellular space] ⇌ 2-Hydroxybutyrate [extracellular space] + (R)-3-Hydroxybutyrate [cytosol]. Major Facilitator (Mfs) Tcdb:2.A.1.13.1, encoded by SLC16A1. PMID 12739169.
- H+ [extracellular space] + (R)-3-Hydroxybutyrate [extracellular space] ⇌ H+ [cytosol] + (R)-3-Hydroxybutyrate [cytosol]. (R)-3-Hydroxybutanoate Transport via H+ Symport, no gene assigned. PMID 1408469, 16380372.
- (R)-3-Hydroxybutyrate [cytosol] + Pyruvate [extracellular space] ⇌ Pyruvate [cytosol] + (R)-3-Hydroxybutyrate [extracellular space]. Major Facilitator (Mfs) Tcdb:2.A.1.13.1, encoded by SLC16A1. PMID 12739169.
- 2-Oxoglutarate [extracellular space] + (R)-3-Hydroxybutyrate [cytosol] ⇌ 2-Oxoglutarate [cytosol] + (R)-3-Hydroxybutyrate [extracellular space]. Major Facilitator (Mfs) Tcdb:2.A.1.13.1, encoded by SLC16A1. PMID 12739169.
- 2-Oxoglutarate [extracellular space] + Formate [cytosol] ⇌ 2-Oxoglutarate [cytosol] + Formate [extracellular space]. Major Facilitator (Mfs) Tcdb:2.A.1.13.1, encoded by SLC16A1. PMID 12739169.
- Propionate [cytosol] + 2-Oxoglutarate [extracellular space] ⇌ 2-Oxoglutarate [cytosol] + Propionate [extracellular space]. Major Facilitator (Mfs) Tcdb:2.A.1.13.1, encoded by SLC16A1. PMID 12739169.
- Acetoacetate [cytosol] + 2-Oxoglutarate [extracellular space] ⇌ 2-Oxoglutarate [cytosol] + Acetoacetate [extracellular space]. Major Facilitator (Mfs) Tcdb:2.A.1.13.1, encoded by SLC16A1. PMID 12739169.
- Acetoacetate [cytosol] + Pyruvate [extracellular space] ⇌ Pyruvate [cytosol] + Acetoacetate [extracellular space]. Major Facilitator (Mfs) Tcdb:2.A.1.13.1, encoded by SLC16A1. PMID 12739169.
- Acetoacetate [cytosol] + Formate [extracellular space] ⇌ Formate [cytosol] + Acetoacetate [extracellular space]. Major Facilitator (Mfs) Tcdb:2.A.1.13.1, encoded by SLC16A1. PMID 12739169.
- Acetoacetate [cytosol] + Propionate [extracellular space] ⇌ Propionate [cytosol] + Acetoacetate [extracellular space]. Major Facilitator (Mfs) Tcdb:2.A.1.13.1, encoded by SLC16A1. PMID 12739169.
- Acetoacetate [cytosol] + (S)-Lactate [extracellular space] ⇌ (S)-Lactate [cytosol] + Acetoacetate [extracellular space]. Major Facilitator (Mfs) Tcdb:2.A.1.13.1, encoded by SLC16A1. PMID 12739169.
- Acetoacetate [cytosol] + All-Trans-Retinoate [extracellular space] ⇌ All-Trans-Retinoate [cytosol] + Acetoacetate [extracellular space]. Major Facilitator (Mfs) Tcdb:2.A.1.13.1, encoded by SLC16A1. PMID 12739169.
- Butyrate [cytosol] + Acetoacetate [extracellular space] ⇌ Acetoacetate [cytosol] + Butyrate [extracellular space]. Major Facilitator (Mfs) Tcdb:2.A.1.13.1, encoded by SLC16A1. PMID 12739169.
- (R)-3-Hydroxybutyrate [cytosol] + Acetoacetate [extracellular space] ⇌ Acetoacetate [cytosol] + (R)-3-Hydroxybutyrate [extracellular space]. Major Facilitator (Mfs) Tcdb:2.A.1.13.1, encoded by SLC16A1. PMID 12739169.
- H+ [extracellular space] + Acetoacetate [extracellular space] ⇌ H+ [cytosol] + Acetoacetate [cytosol]. Acetoacetate Transport via Proton Symport, encoded by SLC16A1 or SLC16A7. PMID 10510291, 11101640, 12739169, 7835905, 8476015, 9425115, 9508842, 9649795, 9786900, 9824713. originally named AACTP NCD
- Acetate [extracellular space] + (R)-3-Hydroxybutyrate [cytosol] ⇌ Acetate [cytosol] + (R)-3-Hydroxybutyrate [extracellular space]. Major Facilitator (Mfs) Tcdb:2.A.1.13.1, encoded by SLC16A1. PMID 12739169.
- Acetate [cytosol] + Pyruvate [extracellular space] ⇌ Pyruvate [cytosol] + Acetate [extracellular space]. Major Facilitator (Mfs) Tcdb:2.A.1.13.1, encoded by SLC16A1. PMID 12739169.
- Sodium [extracellular space] + Acetate [extracellular space] → Sodium [cytosol] + Acetate [cytosol]. Active Transport, no gene assigned. PMID 12107270, 12739169, 12829793, 17245649, 18375207, 8476015, 8557697, 9786900.
- Acetate [extracellular space] + Formate [cytosol] ⇌ Acetate [cytosol] + Formate [extracellular space]. Major Facilitator (Mfs) Tcdb:2.A.1.13.1, encoded by SLC16A1. PMID 12739169.
- Acetate [extracellular space] + Propionate [cytosol] ⇌ Acetate [cytosol] + Propionate [extracellular space]. Major Facilitator (Mfs) Tcdb:2.A.1.13.1, encoded by SLC16A1. PMID 12739169.
- Acetate [extracellular space] + (S)-Lactate [cytosol] ⇌ Acetate [cytosol] + (S)-Lactate [extracellular space]. Major Facilitator (Mfs) Tcdb:2.A.1.13.1, encoded by SLC16A1. PMID 12739169.
- Acetate [extracellular space] + Butyrate [cytosol] ⇌ Acetate [cytosol] + Butyrate [extracellular space]. Major Facilitator (Mfs) Tcdb:2.A.1.13.1, encoded by SLC16A1. PMID 12739169.
- Acetate [extracellular space] + All-Trans-Retinoate [cytosol] ⇌ Acetate [cytosol] + All-Trans-Retinoate [extracellular space]. Major Facilitator (Mfs) Tcdb:2.A.1.13.1, encoded by SLC16A1. PMID 12739169.
- All-Trans-Retinoate [cytosol] ⇌ All-Trans-Retinoate [extracellular space]. Retinoic Acid Transport, no gene assigned. PMID 8630327.
- All-Trans-Retinoate [cytosol] + Pyruvate [extracellular space] ⇌ Pyruvate [cytosol] + All-Trans-Retinoate [extracellular space]. Major Facilitator (Mfs) Tcdb:2.A.1.13.1, encoded by SLC16A1. PMID 12739169.
- Formate [cytosol] + Pyruvate [extracellular space] ⇌ Pyruvate [cytosol] + Formate [extracellular space]. Major Facilitator (Mfs) Tcdb:2.A.1.13.1, encoded by SLC16A1. PMID 12739169.
- Propionate [cytosol] + Formate [extracellular space] ⇌ Formate [cytosol] + Propionate [extracellular space]. Major Facilitator (Mfs) Tcdb:2.A.1.13.1, encoded by SLC16A1. PMID 12739169.
- Chloride [extracellular space] + 2 Formate [cytosol] → Chloride [cytosol] + 2 Formate [extracellular space]. Chloride Transport via Formate Antiport, encoded by SLC26A4. PMID 12759755.
- 2 Sodium [extracellular space] + Glycine [extracellular space] + Chloride [extracellular space] ⇌ 2 Sodium [cytosol] + Glycine [cytosol] + Chloride [cytosol]. Transport of Glycine   via Sodium And Chloride Symport (2:1:1), Reversible, encoded by SLC6A9 or SLC6A9. PMID 12719981.
- Bicarbonate [extracellular space] + Chloride [cytosol] ⇌ Bicarbonate [cytosol] + Chloride [extracellular space]. Bicarbonate Transport (Cl-/Hco3- Exchange), encoded by SLC4A2 or SLC4A9 or SLC4A1 or SLC4A3 or SLC4A3. PMID 11302728, 12027221, 14722772.
- Bicarbonate [cytosol] + 2 Chloride [extracellular space] → Bicarbonate [extracellular space] + 2 Chloride [cytosol]. Chloride Transport via Bicarbonate Antiport (2:1), encoded by SLC26A6 or SLC26A6 or SLC26A6. PMID 12759755.
- Ammonium [extracellular space] + Chloride [extracellular space] ⇌ Ammonium [cytosol] + Chloride [cytosol]. K+-Cl- Symporter (NH4+), encoded by SLC12A4 or SLC12A7 or SLC12A6. PMID 10187864, 10347194, 10600773, 121106695, 12657561, 8663127.
- Potassium [extracellular space] + Chloride [extracellular space] ⇌ Potassium [cytosol] + Chloride [cytosol]. K+-Cl- Symport, encoded by SLC12A7 or SLC12A5 or SLC12A6 or SLC12A4. PMID 10187864, 10347194, 10600773, 121106695, 12657561, 12739168, 8663127.
- H+ [cytosol] + Bicarbonate [extracellular space] + Sodium [extracellular space] + Chloride [cytosol] ⇌ H+ [extracellular space] + Bicarbonate [cytosol] + Sodium [cytosol] + Chloride [extracellular space]. Bicarbonate Transport (HCl/ (Hcl/NaHCO3 Exchange), encoded by SLC4A8 or SLC4A10. PMID 14722772.
- Chloride [extracellular space] + 2 Iodide [cytosol] → Chloride [cytosol] + 2 Iodide [extracellular space]. Chloride Transport via Iodide Antiport, encoded by SLC26A4. PMID 12759755.
- Sodium [extracellular space] + Ammonium [extracellular space] + 2 Chloride [extracellular space] ⇌ Ammonium [cytosol] + Sodium [cytosol] + 2 Chloride [cytosol]. Na+-K+-Cl- Symport (NH4+), encoded by SLC12A1 or SLC12A2. PMID 10617769, 12657561, 12739168, 7629105, 8640224.
- Sodium [extracellular space] + Potassium [extracellular space] + 2 Chloride [extracellular space] ⇌ Sodium [cytosol] + Potassium [cytosol] + 2 Chloride [cytosol]. Na+-K+-Cl- Symport, encoded by SLC12A1 or SLC12A2. PMID 10617769, 12657561, 12739168, 7629105, 8640224.
- Chloride [cytosol] + 2 Sulfate [extracellular space] → Chloride [extracellular space] + 2 Sulfate [cytosol]. Sulfate Transport via Chloride Antiport (2:1), encoded by SLC26A6 or SLC26A6 or SLC26A6. PMID 12759755.
- H2O [cytosol] + 2 Chloride [extracellular space] → H2O [extracellular space] + 2 Chloride [cytosol]. Chloride Transport via Hydroxide Antiport (2:1), encoded by SLC26A6 or SLC26A6 or SLC26A6. PMID 12759755.
- 3 Sodium [extracellular space] + Glycine [extracellular space] + Chloride [extracellular space] ⇌ 3 Sodium [cytosol] + Glycine [cytosol] + Chloride [cytosol]. Glycine Reversible Transport via Sodium And Chloride Symport (3:1:1), encoded by SLC6A5. PMID 12719981.
- 2 Sodium [extracellular space] + Chloride [extracellular space] + N-Carbamoyl-Beta-Alaninate [extracellular space] ⇌ 2 Sodium [cytosol] + Chloride [cytosol] + N-Carbamoyl-Beta-Alaninate [cytosol]. Transport of 3-Ureidopropionate, no gene assigned.
- H+ [extracellular space] + N-Carbamoyl-Beta-Alaninate [extracellular space] ⇌ H+ [cytosol] + N-Carbamoyl-Beta-Alaninate [cytosol]. Transport of 3-Ureidopropionate, no gene assigned.
- N-Carbamoyl-Beta-Alaninate [extracellular space] ⇌ N-Carbamoyl-Beta-Alaninate [cytosol]. Transport of 3-Ureidopropionate, no gene assigned.
- Sodium [extracellular space] + Chloride [extracellular space] + Glycine Betaine [extracellular space] ⇌ Sodium [cytosol] + Glycine Betaine [cytosol] + Chloride [cytosol]. Betaine Transport by Bgt, encoded by SLC6A12.
- Chloride [cytosol] ⇌ Chloride [extracellular space]. Chloride Transport by Cftr, encoded by CFTR.
- 2 Chloride [extracellular space] + Oxalate [cytosol] → 2 Chloride [cytosol] + Oxalate [extracellular space]. Chloride Transport via Oxalate Antiport (2:1), encoded by SLC26A6 or SLC26A6 or SLC26A6. PMID 12759755.
- Sodium [extracellular space] + 4-Aminobutanoate [extracellular space] + Chloride [extracellular space] ⇌ Sodium [cytosol] + 4-Aminobutanoate [cytosol] + Chloride [cytosol]. GABA Transport by Bgt, encoded by SLC6A12.
- 2 Sodium [extracellular space] + 4-Aminobutanoate [extracellular space] ⇌ 2 Sodium [cytosol] + 4-Aminobutanoate [cytosol]. 4-Aminobutyrate Reversible Transport in via Sodium Symport (1:2), encoded by SLC6A1 or SLC6A11 or SLC6A13 or SLC6A12. PMID 12719981.
- H2O [cytosol] + ATP [cytosol] + 4-Aminobutanoate [cytosol] → H+ [cytosol] + ADP [cytosol] + Orthophosphate [cytosol] + 4-Aminobutanoate [extracellular space]. GABA Secretion via Secretory Vesicle (ATP Driven), encoded by SLC32A1. PMID 12750892, 15383652. SAB This reaction represents the ATP driven secretion of glu from the cell.  It leaves out the vesicle because a compartment is not available for that. ATP demand is not known for sure stoichiometrically, but 1:1 H coupling ratio is assumed, which could translate to 3 GABA/ATP.
- H+ [extracellular space] + 4-Aminobutanoate [extracellular space] ⇌ H+ [cytosol] + 4-Aminobutanoate [cytosol]. Transport of 4-Aminobutyrate  via Proton Symport, Reversible, encoded by SLC36A1. PMID 11390972, 11959859.
- 3 Sodium [extracellular space] + 4-Aminobutanoate [extracellular space] + 2 Chloride [extracellular space] → 3 Sodium [cytosol] + 4-Aminobutanoate [cytosol] + 2 Chloride [cytosol]. HMR 9604, encoded by SLC6A12.
- Chloride [extracellular space] + Malonate [cytosol] ⇌ Chloride [cytosol] + Malonate [extracellular space]. Malonate Transport, Antiport with Chloride, no gene assigned. PMID 3627105. Competitive inhibition of malonate uptake by eosin and inorganic anions, strongly implies that a common route exists for both inorganic anions and organic dianions, namely the anion-exchange Band 3 protein. 14C-Malonate which is nonmetabolized in the erythrocyte, could be a useful probe for monitoring anion-exchange in reconstituted Band 3 systems.
- Bicarbonate [extracellular space] + Malonate [cytosol] ⇌ Bicarbonate [cytosol] + Malonate [extracellular space]. Malonate Transport, Antiport with Bicarbonate, no gene assigned. PMID 3627105. Competitive inhibition of malonate uptake by eosin and inorganic anions, strongly implies that a common route exists for both inorganic anions and organic dianions, namely the anion-exchange Band 3 protein. 14C-Malonate which is nonmetabolized in the erythrocyte, could be a useful probe for monitoring anion-exchange in reconstituted Band 3 systems.
- Malonate [cytosol] ⇌ Malonate [extracellular space]. HMR 7903, no gene assigned.
- 2 Bicarbonate [extracellular space] + Sodium [extracellular space] ⇌ 2 Bicarbonate [cytosol] + Sodium [cytosol]. Bicarbonate Transport (Na/Hco3 1:2 Symport), encoded by SLC4A5 or SLC4A4 or SLC4A5 or SLC4A5 or SLC4A5. PMID 14722772.
- Bicarbonate [cytosol] + Bis(Beta-Glucosyluronate)Bilirubin [extracellular space] ⇌ Bicarbonate [extracellular space] + Bis(Beta-Glucosyluronate)Bilirubin [cytosol]. Bilirubin Beta-Diglucuronide Transport via Bicarbonate Antiport, encoded by SLCO1B1. PMID 10358072, 12507753, 9334206.
- H2O [cytosol] + ATP [cytosol] + Bis(Beta-Glucosyluronate)Bilirubin [cytosol] → H+ [cytosol] + ADP [cytosol] + Orthophosphate [cytosol] + Bis(Beta-Glucosyluronate)Bilirubin [extracellular space]. Bilirubin Beta-Diglucuronide Transport Mdr, encoded by ABCC1 or ABCC2 or ABCC3.
- Bicarbonate [cytosol] + Bis(Beta-Glucosyluronate)Bilirubin [extracellular space] + Reduced Glutathione [cytosol] ⇌ Bicarbonate [extracellular space] + Bis(Beta-Glucosyluronate)Bilirubin [cytosol] + Reduced Glutathione [extracellular space]. Resistance-Nodulation-Cell Division (Rnd) Tcdb:2.A.60.1.5, encoded by SLCO1B1. PMID 11076394, 11076396, 14579113.
- Bis(Beta-Glucosyluronate)Bilirubin [extracellular space] ⇌ Bis(Beta-Glucosyluronate)Bilirubin [cytosol]. Organic Anion Transporter 5 Utilized Transport, encoded by SLC22A10. PMID 11023036, 12739169, 12856180, 12883891, 1554704, 18021224, 4553030, 793184, 8725559, 8781017.
- Bicarbonate [cytosol] + Cholate [extracellular space] + Reduced Glutathione [cytosol] ⇌ Bicarbonate [extracellular space] + Cholate [cytosol] + Reduced Glutathione [extracellular space]. Resistance-Nodulation-Cell Division (Rnd) Tcdb:2.A.60.1.14, encoded by SLCO1A2. PMID 11076394, 11076396, 14579113.
- Bicarbonate [cytosol] + Cholate [extracellular space] ⇌ Bicarbonate [extracellular space] + Cholate [cytosol]. Cholate Transport via Bicarbonate Antiport, encoded by SLCO1A2 or SLCO1B1. PMID 12507753, 9007731, 9334206.
- H2O [cytosol] + ATP [cytosol] + Cholate [cytosol] → H+ [cytosol] + ADP [cytosol] + Orthophosphate [cytosol] + Cholate [extracellular space]. ABC Bile Acid Transporter (EC 2.7.7.15), encoded by ABCC3 or ABCB11 or ABCC3 or ABCC3. PMID 9738950, 9806540, 9813153. for bile acid secretion into bile NJ
- 2 Sodium [extracellular space] + Cholate [extracellular space] → 2 Sodium [cytosol] + Cholate [cytosol]. Cholate Transport via Sodium Symport, encoded by SLC10A1 or SLC10A2. PMID 12851823, 7592981, 8132774, 9109432. electrogenic uptake NJ
- Bicarbonate [cytosol] + Cholate [extracellular space] + Glutathionyl-Leuc4 [cytosol] → Bicarbonate [extracellular space] + Cholate [cytosol] + Glutathionyl-Leuc4 [extracellular space]. Resistance-Nodulation-Cell Division (Rnd) Tcdb:2.A.60.1.14, encoded by SLCO1A2. PMID 11076394, 11076396, 14579113.
- Bicarbonate [extracellular space] + Histamine [cytosol] + Glutathionyl-Leuc4 [extracellular space] → Bicarbonate [cytosol] + Histamine [extracellular space] + Glutathionyl-Leuc4 [cytosol]. Resistance-Nodulation-Cell Division (Rnd) Tcdb:2.A.60.1.14, encoded by SLCO1A2. PMID 14579113.
- H2O [cytosol] + ATP [cytosol] + Glutathionyl-Leuc4 [cytosol] → H+ [cytosol] + ADP [cytosol] + Orthophosphate [cytosol] + Glutathionyl-Leuc4 [extracellular space]. ATP-Binding Cassette (ABC) Tcdb:3.A.1.208.15 (EC 2.3.1.86), encoded by ABCC5. PMID 16858612.
- Bicarbonate [extracellular space] + Norepinephrine [cytosol] + Glutathionyl-Leuc4 [extracellular space] → Bicarbonate [cytosol] + Norepinephrine [extracellular space] + Glutathionyl-Leuc4 [cytosol]. Resistance-Nodulation-Cell Division (Rnd) Tcdb:2.A.60.1.14, encoded by SLCO1A2. PMID 14579113.
- Bicarbonate [cytosol] + Glycocholate [extracellular space] + Glutathionyl-Leuc4 [cytosol] → Bicarbonate [extracellular space] + Glycocholate [cytosol] + Glutathionyl-Leuc4 [extracellular space]. Resistance-Nodulation-Cell Division (Rnd) Tcdb:2.A.60.1.14, encoded by SLCO1A2. PMID 11076394, 11076396, 14579113.
- Bicarbonate [extracellular space] + Serotonin [cytosol] + Glutathionyl-Leuc4 [extracellular space] → Bicarbonate [cytosol] + Serotonin [extracellular space] + Glutathionyl-Leuc4 [cytosol]. Resistance-Nodulation-Cell Division (Rnd) Tcdb:2.A.60.1.14, encoded by SLCO1A2. PMID 14579113.
- Bicarbonate [cytosol] + Chenodeoxycholate [extracellular space] + Glutathionyl-Leuc4 [cytosol] → Bicarbonate [extracellular space] + Chenodeoxycholate [cytosol] + Glutathionyl-Leuc4 [extracellular space]. Resistance-Nodulation-Cell Division (Rnd) Tcdb:2.A.60.1.14, encoded by SLCO1A2. PMID 11076394, 11076396, 14579113.
- H2O [cytosol] + ATP [cytosol] + Chenodeoxycholate [cytosol] → H+ [cytosol] + ADP [cytosol] + Orthophosphate [cytosol] + Chenodeoxycholate [extracellular space]. ATP-Binding Cassette (ABC) Tcdb:3.A.1.208.2, encoded by ABCC2. PMID 14716480, 15209530, 15297262.
- 2 Sodium [extracellular space] + Chenodeoxycholate [extracellular space] → 2 Sodium [cytosol] + Chenodeoxycholate [cytosol]. Glycoside-Pentoside-Hexuronide (Gph):Cation Symporter Tcdb:2.A.28.1.1, encoded by SLC10A1. PMID 11076396, 11819755, 17404808, 6384004.
- 3'-Phosphoadenylyl Sulfate + Chenodeoxycholate → H+ + Adenosine 3,5-Bismonophosphate + Sulfochenodeoxycholate in the cytosol. Formation of Sulfochenodeoxycholate, encoded by SULT2A1. PMID 19131563, 16949895.
- H2O [cytosol] + ATP [cytosol] + Sulfochenodeoxycholate [cytosol] → H+ [cytosol] + ADP [cytosol] + Orthophosphate [cytosol] + Sulfochenodeoxycholate [extracellular space]. Transport of Bile Acid, Sulfochenodeoxycholate, Active Transport, encoded by ABCC3 or ABCC3 or ABCC3 or ABCC4 or ABCC2 or ABCG2. PMID 19498215.
- 2 Sodium [extracellular space] + Sulfochenodeoxycholate [extracellular space] → 2 Sodium [cytosol] + Sulfochenodeoxycholate [cytosol]. Glycoside-Pentoside-Hexuronide (Gph):Cation Symporter Tcdb:2.A.28.1.1, encoded by SLC10A1. PMID 11076396, 11819755, 17404808, 6384004.
- Bicarbonate [cytosol] + Sulfochenodeoxycholate [extracellular space] ⇌ Bicarbonate [extracellular space] + Sulfochenodeoxycholate [cytosol]. Chenodeoxycholic acid 3-sulfate transport via bicarbonate countertransport, encoded by SLCO1B3 or SLCO1B1. PMID 19131563. Sulfated bile acids are taken up by OATP family transporters into hepatocytes.
- Bicarbonate [cytosol] + Mono(Glucosyluronic Acid)Bilirubin [extracellular space] ⇌ Bicarbonate [extracellular space] + Mono(Glucosyluronic Acid)Bilirubin [cytosol]. Bilirubin Monoglucuronide Transport via Bicarbonate Antiport, encoded by SLCO1B1 or SLCO1B3. PMID 10358072, 12507753, 9334206.
- H2O [cytosol] + ATP [cytosol] + Mono(Glucosyluronic Acid)Bilirubin [cytosol] → H+ [cytosol] + ADP [cytosol] + Orthophosphate [cytosol] + Mono(Glucosyluronic Acid)Bilirubin [extracellular space]. Bilirubin Monoglucuronide Transport Mdr, encoded by ABCC1.
- Bicarbonate [cytosol] + Mono(Glucosyluronic Acid)Bilirubin [extracellular space] + Reduced Glutathione [cytosol] ⇌ Bicarbonate [extracellular space] + Mono(Glucosyluronic Acid)Bilirubin [cytosol] + Reduced Glutathione [extracellular space]. Resistance-Nodulation-Cell Division (Rnd) Tcdb:2.A.60.1.5, encoded by SLCO1B1. PMID 11076394, 11076396, 14579113.
- Mono(Glucosyluronic Acid)Bilirubin [extracellular space] ⇌ Mono(Glucosyluronic Acid)Bilirubin [cytosol]. Organic Anion Transporter 5 Utilized Transport, encoded by SLC22A10. PMID 11023036, 12739169, 12856180, 12883891, 1554704, 18021224, 4553030, 793184, 8725559, 8781017.
- Bicarbonate [cytosol] + Reduced Glutathione [cytosol] + Glycocholate [extracellular space] ⇌ Bicarbonate [extracellular space] + Reduced Glutathione [extracellular space] + Glycocholate [cytosol]. Resistance-Nodulation-Cell Division (Rnd) Tcdb:2.A.60.1.14, encoded by SLCO1A2. PMID 11076394, 11076396, 14579113.
- Bicarbonate [cytosol] + Glycocholate [extracellular space] ⇌ Bicarbonate [extracellular space] + Glycocholate [cytosol]. Glycocholate Transport via Bicarbonate Antiport, encoded by SLCO1A2 or SLCO1B3 or SLCO1B1. PMID 12507753, 9007731, 9334206.
- Glycocholate [extracellular space] ⇌ Glycocholate [cytosol]. Bile Acid Intracellular Transport, no gene assigned. unknown mechanism, however bile acids need to be secreted out of the cell NJ
- H2O [cytosol] + ATP [cytosol] + Glycocholate [cytosol] → H+ [cytosol] + ADP [cytosol] + Orthophosphate [cytosol] + Glycocholate [extracellular space]. ABC Bile Acid Transporter, encoded by ABCC3 or ABCB11 or ABCC3 or ABCC3 or ABCC11. PMID 9738950, 9806540, 9813153. for bile acid secretion into bile NJ
- 2 Sodium [extracellular space] + Glycocholate [extracellular space] → 2 Sodium [cytosol] + Glycocholate [cytosol]. Glycocholate Transport via Sodium Symport, encoded by SLC10A1 or SLC10A2. PMID 12851823, 7592981, 8132774, 9109432. electrogenic uptake NJ
- Sodium [extracellular space] + Glycocholate [extracellular space] → Sodium [cytosol] + Glycocholate [cytosol]. Glycoside-Pentoside-Hexuronide (Gph):Cation Symporter Tcdb:2.A.28.1.1, encoded by SLC10A1. PMID 15297262.
- Bicarbonate [cytosol] + Glycocholate [extracellular space] + 1-(S-Glutathionyl)-2,4-Dinitrobenzene [cytosol] → Bicarbonate [extracellular space] + Glycocholate [cytosol] + 1-(S-Glutathionyl)-2,4-Dinitrobenzene [extracellular space]. Resistance-Nodulation-Cell Division (Rnd) Tcdb:2.A.60.1.14, encoded by SLCO1A2. PMID 11076394, 11076396, 14579113.
- Bicarbonate [extracellular space] + Histamine [cytosol] + 1-(S-Glutathionyl)-2,4-Dinitrobenzene [extracellular space] → Bicarbonate [cytosol] + Histamine [extracellular space] + 1-(S-Glutathionyl)-2,4-Dinitrobenzene [cytosol]. Resistance-Nodulation-Cell Division (Rnd) Tcdb:2.A.60.1.14, encoded by SLCO1A2. PMID 14579113.
- H2O [cytosol] + ATP [cytosol] + 1-(S-Glutathionyl)-2,4-Dinitrobenzene [cytosol] → H+ [cytosol] + ADP [cytosol] + Orthophosphate [cytosol] + 1-(S-Glutathionyl)-2,4-Dinitrobenzene [extracellular space]. ATP-Binding Cassette (ABC) Tcdb:3.A.1.208.15 (EC 2.3.1.86), encoded by ABCC5. PMID 16858612.
- Bicarbonate [extracellular space] + Norepinephrine [cytosol] + 1-(S-Glutathionyl)-2,4-Dinitrobenzene [extracellular space] → Bicarbonate [cytosol] + Norepinephrine [extracellular space] + 1-(S-Glutathionyl)-2,4-Dinitrobenzene [cytosol]. Resistance-Nodulation-Cell Division (Rnd) Tcdb:2.A.60.1.14, encoded by SLCO1A2. PMID 14579113.
- Bicarbonate [cytosol] + Cholate [extracellular space] + 1-(S-Glutathionyl)-2,4-Dinitrobenzene [cytosol] → Bicarbonate [extracellular space] + Cholate [cytosol] + 1-(S-Glutathionyl)-2,4-Dinitrobenzene [extracellular space]. Resistance-Nodulation-Cell Division (Rnd) Tcdb:2.A.60.1.14, encoded by SLCO1A2. PMID 11076394, 11076396, 14579113.
- Bicarbonate [extracellular space] + Serotonin [cytosol] + 1-(S-Glutathionyl)-2,4-Dinitrobenzene [extracellular space] → Bicarbonate [cytosol] + Serotonin [extracellular space] + 1-(S-Glutathionyl)-2,4-Dinitrobenzene [cytosol]. Resistance-Nodulation-Cell Division (Rnd) Tcdb:2.A.60.1.14, encoded by SLCO1A2. PMID 14579113.
- Bicarbonate [cytosol] + Chenodeoxycholate [extracellular space] + 1-(S-Glutathionyl)-2,4-Dinitrobenzene [cytosol] → Bicarbonate [extracellular space] + Chenodeoxycholate [cytosol] + 1-(S-Glutathionyl)-2,4-Dinitrobenzene [extracellular space]. Resistance-Nodulation-Cell Division (Rnd) Tcdb:2.A.60.1.14, encoded by SLCO1A2. PMID 11076394, 11076396, 14579113.
- Bicarbonate [extracellular space] + Acetylcholine [cytosol] + 1-(S-Glutathionyl)-2,4-Dinitrobenzene [extracellular space] → Bicarbonate [cytosol] + Acetylcholine [extracellular space] + 1-(S-Glutathionyl)-2,4-Dinitrobenzene [cytosol]. Resistance-Nodulation-Cell Division (Rnd) Tcdb:2.A.60.1.14, encoded by SLCO1A2. PMID 14579113.
- Bicarbonate [cytosol] + Taurocholic acid [extracellular space] + 1-(S-Glutathionyl)-2,4-Dinitrobenzene [cytosol] → Bicarbonate [extracellular space] + Taurocholic acid [cytosol] + 1-(S-Glutathionyl)-2,4-Dinitrobenzene [extracellular space]. Resistance-Nodulation-Cell Division (Rnd) Tcdb:2.A.60.1.14, encoded by SLCO1A2. PMID 11076394, 11076396, 14579113.
- Bicarbonate [extracellular space] + Dopamine [cytosol] + 1-(S-Glutathionyl)-2,4-Dinitrobenzene [extracellular space] → Bicarbonate [cytosol] + Dopamine [extracellular space] + 1-(S-Glutathionyl)-2,4-Dinitrobenzene [cytosol]. Resistance-Nodulation-Cell Division (Rnd) Tcdb:2.A.60.1.14, encoded by SLCO1A2. PMID 14579113.
- Bicarbonate [cytosol] + Taurochenodeoxycholate [extracellular space] + 1-(S-Glutathionyl)-2,4-Dinitrobenzene [cytosol] → Bicarbonate [extracellular space] + Taurochenodeoxycholate [cytosol] + 1-(S-Glutathionyl)-2,4-Dinitrobenzene [extracellular space]. Resistance-Nodulation-Cell Division (Rnd) Tcdb:2.A.60.1.14, encoded by SLCO1A2. PMID 11076394, 11076396, 14579113.
- Bicarbonate [cytosol] + Bilirubin [extracellular space] ⇌ Bicarbonate [extracellular space] + Bilirubin [cytosol]. Bilirubin Transport via Bicarbonate Antiport, encoded by SLCO1B1. PMID 10358072, 12507753, 9334206.
- Bicarbonate [cytosol] + Bilirubin [extracellular space] + Reduced Glutathione [cytosol] ⇌ Bicarbonate [extracellular space] + Bilirubin [cytosol] + Reduced Glutathione [extracellular space]. Resistance-Nodulation-Cell Division (Rnd) Tcdb:2.A.60.1.14, encoded by SLCO1A2. PMID 11076394, 11076396, 14579113.
- Bicarbonate [cytosol] + Reduced Glutathione [cytosol] + Taurocholic acid [extracellular space] ⇌ Bicarbonate [extracellular space] + Reduced Glutathione [extracellular space] + Taurocholic acid [cytosol]. Resistance-Nodulation-Cell Division (Rnd) Tcdb:2.A.60.1.14, encoded by SLCO1A2. PMID 11076394, 11076396, 14579113.
- Bicarbonate [cytosol] + Reduced Glutathione [cytosol] + Taurochenodeoxycholate [extracellular space] ⇌ Bicarbonate [extracellular space] + Reduced Glutathione [extracellular space] + Taurochenodeoxycholate [cytosol]. Resistance-Nodulation-Cell Division (Rnd) Tcdb:2.A.60.1.14, encoded by SLCO1A2. PMID 11076394, 11076396, 14579113.
- Bicarbonate [cytosol] + Reduced Glutathione [cytosol] + Lithocholate [extracellular space] ⇌ Bicarbonate [extracellular space] + Reduced Glutathione [extracellular space] + Lithocholate [cytosol]. Resistance-Nodulation-Cell Division (Rnd) Tcdb:2.A.60.1.14, encoded by SLCO1A2. PMID 11076394, 11076396, 14579113.
- H2O [cytosol] + ATP [cytosol] + Lithocholate [cytosol] → H+ [cytosol] + ADP [cytosol] + Orthophosphate [cytosol] + Lithocholate [extracellular space]. Transport of Lithocholate, Active Transport (EC 6.3.2.11), encoded by ABCB11 or ABCC3 or ABCC11. PMID 19498215.
- Bicarbonate [cytosol] + Glutathionyl-Leuc4 [cytosol] + Lithocholate [extracellular space] → Bicarbonate [extracellular space] + Glutathionyl-Leuc4 [extracellular space] + Lithocholate [cytosol]. Resistance-Nodulation-Cell Division (Rnd) Tcdb:2.A.60.1.14, encoded by SLCO1A2. PMID 11076394, 11076396, 14579113.